Pathway: heme A biosynthesis
Organism: Listeria monocytogenes serotype 4b (strain F2365)

Class: Porphyrin-containing compound metabolism

Sub-pathway: heme A from heme O
Step 1 of 1: Heme A synthase, gene ctaA (LMOf2365_2089), UniProt Q71XV6, EC 1.17.99.9
  Fe(II)-heme o + 2 A + H2O => Fe(II)-heme a + 2 AH2 [RHEA:63388]
  Cofactors: heme b
  Location: Cell membrane; Multi-pass membrane protein
  Function: Catalyzes the conversion of heme O to heme A by two successive hydroxylations of the methyl group at C8. The first hydroxylation forms heme I, the second hydroxylation results in an unstable dihydroxymethyl group, which spontaneously dehydrates, resulting in the formyl group of heme A.
  Evidence for the pathway: by sequence model
